Gng7 (MGI:MGI:95787)
GO-CAM causal activity model. Organism: Mus musculus.

Annotated activities:
- Gng7 acts causally upstream of or within receptor guanylyl cyclase signaling pathway [PMID 12488442]
- Gng7 acts causally upstream of or within locomotory behavior [PMID 12488442]
- Gng7 acts causally upstream of or within behavioral fear response [PMID 12488442]